5alpha-Campestan-3-one (cpd14522) in ModelSEED biochemistry

formula C28H48O, charge 0, mass 400.0; SMILES CC(C)[C@H](C)CC[C@@H](C)[C@H]1CC[C@H]2[C@@H]3CC[C@H]4CC(=O)CC[C@]4(C)[C@H]3CC[C@]12C; InChIKey DDJMOMHMVFXEQF-JBQSTXLYSA-N

Synonyms: (24R)-24-methyl-5alpha-cholestan-3-one; (24R)-5alpha-Ergostan-3-one; (24R)-5alpha-ergostan-3-one; (5alpha)-campestan-3-one; 3-Dehydro-campestanol; 3-dehydro-campestanol; Campestan-3-one; Methylcholestanone

KEGG C15786; MetaCyc CPD-709; ChEBI 18533

Formed in:
- NADPH + H+ + Campest-4-en-3-one <=> NADP + 5alpha-Campestan-3-one (rxn07273, EC 1.3.1.-, 1.3.99.-)
- Campestanol => 2 H+ + 5alpha-Campestan-3-one (rxn07298)
- Campestanol + Acceptor <=> 5alpha-Campestan-3-one + Donor-H2 (rxn41340)
Consumed in:
- NADPH + O2 + H+ + 5alpha-Campestan-3-one => H2O + NADP + 22alpha-Hydroxy-5alpha-campestan-3-one (rxn07286, EC 1.14.13.-)
- NADPH + O2 + 5alpha-Campestan-3-one => NADP + 22alpha-Hydroxy-5alpha-campestan-3-one (rxn30824)
- O2 + 5alpha-Campestan-3-one + Reduced flavin <=> H2O + H+ + Flavin + 22alpha-Hydroxy-5alpha-campestan-3-one (rxn45073)